Organisms with evidence: Campylobacter jejuni, Streptomyces coelicolor A3(2), Acidothermus cellulolyticus 11B, Thermus thermophilus HB8, Chlamydia trachomatis, Helicobacter pylori 26695, Helicobacter pylori, Halalkalibacterium halodurans C-125
Source: MetaCyc

Reaction steps:
1. chorismate => 3-[(1-carboxyvinyl)oxy]benzoate + H2O (EC 4.2.1.151)
   enzyme: chorismate dehydratase [Campylobacter jejuni], encoded by mqnA2 (Q0P8X2)
   enzyme: chorismate dehydratase [Streptomyces coelicolor], encoded by mqnA (SCO4506)
   enzyme: chorismate dehydratase [Acidothermus cellulolyticus 11B], encoded by mqnA2 (A0LRH5)
2. S-adenosyl-L-methionine + 3-[(1-carboxyvinyl)oxy]benzoate + H2O => 6-amino-6-deoxyfutalosine + L-methionine + hydrogencarbonate + H+ (EC 2.5.1.120)
   enzyme: aminodeoxyfutalosine synthase [Thermus thermophilus], encoded by mqnE (TTHA0804); cofactors: a [4Fe-4S] iron-sulfur cluster
3. 6-amino-6-deoxyfutalosine + H2O => dehypoxanthine futalosine + adenine (EC 3.2.2.30)
   enzyme: aminodeoxyfutalosine nucleosidase [Chlamydia trachomatis], encoded by CT_263 (O84265)
   enzyme: 6-amino-6-deoxyfutalosine nucleosidase [Helicobacter pylori], encoded by mqnB (HP_0089)
   enzyme: aminodeoxyfutalosine nucleosidase [Campylobacter jejuni], encoded by pfs (Cj0117)
   follows step 1
4. S-adenosyl-L-methionine + dehypoxanthine futalosine => cyclic dehypoxanthine futalosine + L-methionine + 5'-deoxyadenosine + H+ (EC 1.21.98.1)
   enzyme: dehypoxanthinylfutalosine cyclase [Campylobacter jejuni], encoded by mqnC (Q0PB51)
   enzyme: dehypoxanthinylfutalosine cyclase [Streptomyces coelicolor], encoded by mqnC (SCO4550); cofactors: a [4Fe-4S] iron-sulfur cluster
   enzyme: dehypoxanthinylfutalosine cyclase [Helicobacter pylori], encoded by mqnC (O25370)
   enzyme: dehypoxanthinylfutalosine cyclase [Bacillus halodurans], encoded by mqnC (BH3143); cofactors: a [4Fe-4S] iron-sulfur cluster
   enzyme: dehypoxanthinylfutalosine cyclase [Acidothermus cellulolyticus 11B], encoded by mqnC (A0LRH7)
5. cyclic dehypoxanthine futalosine => 1,4-dihydroxy-6-naphthoate + dihydroxyacetone (EC 4.1.99.M7)
   enzyme: 1,4-dihydroxy-6-naphthoate synthase [Streptomyces coelicolor], encoded by mqnD (SCO4326)
   enzyme: 1,4-dihydroxy-6-naphthoate synthase [Helicobacter pylori], encoded by mqnD (O24963)

Genes (8): mqnA2, mqnA, mqnE, CT_263, mqnB, pfs, mqnC, mqnD

The pathway described above is: 1,4-dihydroxy-6-naphthoate biosynthesis II

Identifier: PWY-7371
Synonyms: modified futalosine pathway
Pathway class: 1,4-dihydroxy-6-naphthoate biosynthesis
Part of: superpathway of demethylmenaquinol-6 biosynthesis II; superpathway of menaquinol-8 biosynthesis III
Linked pathways: 2-demethylmenaquinone-8 -> menaquinol-8 biosynthesis; chorismate -> chorismate biosynthesis I
Expected taxonomic range: Bacteria
Key reactions: aminodeoxyfutalosine nucleosidase
